Target: DSN1+MIS12+NSL1+PMF1
Organism: Homo sapiens
Identifier: complex of Q6P1K2_Q96IY1_Q9H081_Q9H410

Regulation collected from pathway and interaction resources:
- SUGT1 (Protein SGT1 homolog) activates DSN1+MIS12+NSL1+PMF1 [SIGNOR; PMID 22869522]

Intercellular roles and location: intracellular